A biochemical reaction

## Equation
Limonoate D-ring-lactone + H2O <=> Limonoate

## Compounds
H2O (C00001, H2O)
Limonoate (C01593, C26H34O10)
Limonoate D-ring-lactone (C16717, C26H32O9)

## Substrate-product pairs
Limonoate / Limonoate D-ring-lactone (RC02135)

Name of this reaction: limonoate-D-ring-lactone lactonohydrolase
KEGG reaction R03624

## Enzymes
limonin-D-ring-lactonase (EC 3.1.1.36)

## Cross-references
RHEA: 10899
